NADH:ubiquinone reductase (Na(+)-transporting)
Rhea reaction RHEA:47748

Enzyme classification: EC 7.2.1.1, NADH:ubiquinone reductase (Na(+)-transporting)
Equation: a ubiquinone + n Na(+)(in) + NADH + H(+) = a ubiquinol + n Na(+)(out) + NAD(+)
Left side:
- a ubiquinone: POLYMER:9565; formula C9H10O4(C5H8)n, charge (0)(0)n; polymer of CHEBI:16389
- NADH [NADH(2−)]: CHEBI:57945; formula C21H27N7O14P2, charge -2; SMILES NC(=O)C1=CN([C@@H]2O[C@H](COP(=O)([O-])OP(=O)([O-])OC[C@H]3O[C@@H](n4cnc5c(N)ncnc54)[C@H](O)[C@@H]3O)[C@@H](O)[C@H]2O)C=CC1
- H(+) [hydron]: CHEBI:15378; formula H, charge 1; SMILES [H+]
- n x Na(+) [sodium(1+)] (inside): CHEBI:29101; formula Na, charge 1; SMILES [Na+]
Right side:
- a ubiquinol: POLYMER:9566; formula C9H12O4(C5H8)n, charge (0)(0)n; polymer of CHEBI:17976
- NAD(+) [NAD(1−)]: CHEBI:57540; formula C21H26N7O14P2, charge -1; SMILES NC(=O)c1ccc[n+]([C@@H]2O[C@H](COP(=O)([O-])OP(=O)([O-])OC[C@H]3O[C@@H](n4cnc5c(N)ncnc54)[C@H](O)[C@@H]3O)[C@@H](O)[C@H]2O)c1
- n x Na(+) [sodium(1+)] (outside): CHEBI:29101; formula Na, charge 1; SMILES [Na+]
Status: approved, transport across a membrane, chemically balanced.
Cross-references: MetaCyc TRANS-RXN-214

Enzymes curated in Swiss-Prot (327 proteins, 116 organisms):
- Vibrio alginolyticus: nqrC, Na(+)-translocating NADH-quinone reductase subunit C (Q56582; experimental; PMID:9490015); nqrF, Na(+)-translocating NADH-quinone reductase subunit F (Q56584; experimental; PMID:9490015); nqrA, Na(+)-translocating NADH-quinone reductase subunit A (Q56586; experimental; PMID:9490015); nqrB, Na(+)-translocating NADH-quinone reductase subunit B (Q56587; experimental; PMID:9490015); nqrE, Na(+)-translocating NADH-quinone reductase subunit E (Q56589; experimental; PMID:9490015); nqrD, Na(+)-translocating NADH-quinone reductase subunit D (Q57095; experimental; PMID:9490015)
- Vibrio cholerae serotype O1 (strain ATCC 39541 / Classical Ogawa 395 / O395): nqrB, Na(+)-translocating NADH-quinone reductase subunit B (A5F5X0; experimental; PMID:11888296); nqrA, Na(+)-translocating NADH-quinone reductase subunit A (A5F5X1; experimental; PMID:11888296); nqrF, Na(+)-translocating NADH-quinone reductase subunit F (A5F5Y4; experimental; PMID:11888296); nqrE, Na(+)-translocating NADH-quinone reductase subunit E (A5F5Y5; experimental; PMID:11888296); nqrD, Na(+)-translocating NADH-quinone reductase subunit D (A5F5Y6; experimental; PMID:11888296); nqrC, Na(+)-translocating NADH-quinone reductase subunit C (A5F5Y7; experimental; PMID:11888296)
- Actinobacillus pleuropneumoniae serotype 3 (strain JL03): nqrA, Na(+)-translocating NADH-quinone reductase subunit A (B0BS55; by sequence model); nqrE, Na(+)-translocating NADH-quinone reductase subunit E (B0BS59; by sequence model)
- Actinobacillus pleuropneumoniae serotype 5b (strain L20): nqrA, Na(+)-translocating NADH-quinone reductase subunit A (A3MYM2; by sequence model); nqrE, Na(+)-translocating NADH-quinone reductase subunit E (A3MYM6; by sequence model); nqrF, Na(+)-translocating NADH-quinone reductase subunit F (A3MYM7; by sequence model)
- Actinobacillus pleuropneumoniae serotype 7 (strain AP76): nqrA, Na(+)-translocating NADH-quinone reductase subunit A (B3GZZ2; by sequence model)
- Actinobacillus succinogenes (strain ATCC 55618 / DSM 22257 / CCUG 43843 / 130Z): nqrA, Na(+)-translocating NADH-quinone reductase subunit A (A6VLX6; by sequence model); nqrE, Na(+)-translocating NADH-quinone reductase subunit E (A6VLY0; by sequence model); nqrF, Na(+)-translocating NADH-quinone reductase subunit F (A6VLY1; by sequence model)
- Aeromonas hydrophila subsp. hydrophila (strain ATCC 7966 / DSM 30187 / BCRC 13018 / CCUG 14551 / JCM 1027 / KCTC 2358 / NCIMB 9240 / NCTC 8049): nqrD, Na(+)-translocating NADH-quinone reductase subunit D (A0KHC9; by sequence model); nqrE, Na(+)-translocating NADH-quinone reductase subunit E (A0KHD0; by sequence model)
- Aeromonas salmonicida (strain A449): nqrE, Na(+)-translocating NADH-quinone reductase subunit E (A4SQL6; by sequence model); nqrD, Na(+)-translocating NADH-quinone reductase subunit D (A4SQL7; by sequence model)
- Alcanivorax borkumensis (strain ATCC 700651 / DSM 11573 / NCIMB 13689 / SK2): nqrE, Na(+)-translocating NADH-quinone reductase subunit E (Q0VQR4; by sequence model); nqrA, Na(+)-translocating NADH-quinone reductase subunit A (Q0VQR8; by sequence model)
- Aliivibrio fischeri (strain ATCC 700601 / ES114) (Vibrio fischeri): nqrE, Na(+)-translocating NADH-quinone reductase subunit E (Q5E6X2; by sequence model); nqrD, Na(+)-translocating NADH-quinone reductase subunit D (Q5E6X3; by sequence model)
- Aliivibrio fischeri (strain MJ11) (Vibrio fischeri): nqrA, Na(+)-translocating NADH-quinone reductase subunit A (B5FBI0; by sequence model); nqrD, Na(+)-translocating NADH-quinone reductase subunit D (B5FBI3; by sequence model); nqrE, Na(+)-translocating NADH-quinone reductase subunit E (B5FBI4; by sequence model)
- Aliivibrio salmonicida (strain LFI1238) (Vibrio salmonicida (strain LFI1238)): nqrA, Na(+)-translocating NADH-quinone reductase subunit A (B6EIC3; by sequence model); nqrE, Na(+)-translocating NADH-quinone reductase subunit E (B6EIC7; by sequence model)
- Alteromonas macleodii (Pseudoalteromonas macleodii): nqrF, Na(+)-translocating NADH-quinone reductase subunit F (Q9LCJ3; by similarity)
- Azotobacter vinelandii (strain DJ / ATCC BAA-1303): nqrB, Na(+)-translocating NADH-quinone reductase subunit B (C1DR03; by sequence model); nqrE, Na(+)-translocating NADH-quinone reductase subunit E (C1DR06; by sequence model)
- Cellvibrio japonicus (strain Ueda107) (Pseudomonas fluorescens subsp. cellulosa): nqrA, Na(+)-translocating NADH-quinone reductase subunit A (B3PFQ2; by sequence model); nqrE, Na(+)-translocating NADH-quinone reductase subunit E (B3PFQ6; by sequence model)
- Chlamydia abortus (strain DSM 27085 / S26/3) (Chlamydophila abortus): nqrB, Na(+)-translocating NADH-quinone reductase subunit B (Q5L6C0; by sequence model); nqrD, Na(+)-translocating NADH-quinone reductase subunit D (Q5L6C2; by sequence model)
- Chlamydia caviae (strain ATCC VR-813 / DSM 19441 / 03DC25 / GPIC) (Chlamydophila caviae): nqrF, Na(+)-translocating NADH-quinone reductase subunit F (Q821Q3; by sequence model); nqrB, Na(+)-translocating NADH-quinone reductase subunit B (Q823P2; by sequence model); nqrC, Na(+)-translocating NADH-quinone reductase subunit C (Q823P3; by sequence model); nqrD, Na(+)-translocating NADH-quinone reductase subunit D (Q823P4; by sequence model); nqrE, Na(+)-translocating NADH-quinone reductase subunit E (Q823P5; by sequence model); nqrA, Na(+)-translocating NADH-quinone reductase subunit A (Q824Y6; by sequence model)
- Chlamydia felis (strain Fe/C-56) (Chlamydophila felis): nqrD, Na(+)-translocating NADH-quinone reductase subunit D (Q253X2; by sequence model); nqrB, Na(+)-translocating NADH-quinone reductase subunit B (Q253X4; by sequence model); nqrF, Na(+)-translocating NADH-quinone reductase subunit F (Q255Y6; by sequence model)
- Chlamydia muridarum (strain MoPn / Nigg): nqrE, Na(+)-translocating NADH-quinone reductase subunit E (Q9PKB3; by sequence model); nqrD, Na(+)-translocating NADH-quinone reductase subunit D (Q9PKB4; by sequence model); nqrC, Na(+)-translocating NADH-quinone reductase subunit C (Q9PKB5; by sequence model); nqrB, Na(+)-translocating NADH-quinone reductase subunit B (Q9PKB6; by sequence model); nqrF, Na(+)-translocating NADH-quinone reductase subunit F (Q9PLI3; by sequence model); nqrA, Na(+)-translocating NADH-quinone reductase subunit A (Q9PLU3; by sequence model)
- Chlamydia pneumoniae (Chlamydophila pneumoniae): nqrF, Na(+)-translocating NADH-quinone reductase subunit F (Q9Z723; by sequence model); nqrA, Na(+)-translocating NADH-quinone reductase subunit A (Q9Z7G2; by sequence model); nqrE, Na(+)-translocating NADH-quinone reductase subunit E (Q9Z8B3; by sequence model); nqrD, Na(+)-translocating NADH-quinone reductase subunit D (Q9Z8B4; by sequence model); nqrC, Na(+)-translocating NADH-quinone reductase subunit C (Q9Z8B5; by sequence model); nqrB, Na(+)-translocating NADH-quinone reductase subunit B (Q9Z8B6; by sequence model)
- Chlamydia trachomatis serovar A (strain ATCC VR-571B / DSM 19440 / HAR-13): nqrF, Na(+)-translocating NADH-quinone reductase subunit F (Q3KKV3; by sequence model); nqrA, Na(+)-translocating NADH-quinone reductase subunit A (Q3KL61; by sequence model); nqrE, Na(+)-translocating NADH-quinone reductase subunit E (Q3KM81; by sequence model); nqrD, Na(+)-translocating NADH-quinone reductase subunit D (Q3KM82; by sequence model); nqrB, Na(+)-translocating NADH-quinone reductase subunit B (Q3KM84; by sequence model)
- Chlamydia trachomatis serovar D (strain ATCC VR-885 / DSM 19411 / UW-3/Cx): nqrB, Na(+)-translocating NADH-quinone reductase subunit B (O84280; by sequence model); nqrC, Na(+)-translocating NADH-quinone reductase subunit C (O84281; by sequence model); nqrD, Na(+)-translocating NADH-quinone reductase subunit D (O84282; by sequence model); nqrE, Na(+)-translocating NADH-quinone reductase subunit E (O84283; by sequence model); nqrA, Na(+)-translocating NADH-quinone reductase subunit A (O84639; by sequence model); nqrF, Na(+)-translocating NADH-quinone reductase subunit F (O84745; by sequence model)
- Chlamydia trachomatis serovar L2 (strain ATCC VR-902B / DSM 19102 / 434/Bu): nqrB, Na(+)-translocating NADH-quinone reductase subunit B (B0B7J4; by sequence model); nqrD, Na(+)-translocating NADH-quinone reductase subunit D (B0B7J6; by sequence model); nqrE, Na(+)-translocating NADH-quinone reductase subunit E (B0B7J7; by sequence model); nqrA, Na(+)-translocating NADH-quinone reductase subunit A (B0B8K9; by sequence model)
- Chlamydia trachomatis serovar L2b (strain UCH-1/proctitis): nqrA, Na(+)-translocating NADH-quinone reductase subunit A (B0BA88; by sequence model); nqrB, Na(+)-translocating NADH-quinone reductase subunit B (B0BBQ9; by sequence model); nqrD, Na(+)-translocating NADH-quinone reductase subunit D (B0BBR1; by sequence model); nqrE, Na(+)-translocating NADH-quinone reductase subunit E (B0BBR2; by sequence model)
- Chromohalobacter israelensis (strain ATCC BAA-138 / DSM 3043 / CIP 106854 / NCIMB 13768 / 1H11) (Chromohalobacter salexigens): nqrE, Na(+)-translocating NADH-quinone reductase subunit E (Q1QX82; by sequence model); nqrB, Na(+)-translocating NADH-quinone reductase subunit B (Q1QX85; by sequence model); nqrA, Na(+)-translocating NADH-quinone reductase subunit A (Q1QX86; by sequence model)
- Colwellia maris: nqrF, Na(+)-translocating NADH-quinone reductase subunit F (Q9K3E1; by similarity)
- Colwellia psychrerythraea (Vibrio psychroerythus): nqrF, Na(+)-translocating NADH-quinone reductase subunit F (Q9LCJ2; by similarity)
- Colwellia psychrerythraea (strain 34H / ATCC BAA-681) (Vibrio psychroerythus): nqrE, Na(+)-translocating NADH-quinone reductase subunit E (Q487D7; by sequence model)
- Dichelobacter nodosus (strain VCS1703A): nqrE, Na(+)-translocating NADH-quinone reductase subunit E (A5EUU4; by sequence model)
- Ectopseudomonas mendocina (strain ymp) (Pseudomonas mendocina): nqrB, Na(+)-translocating NADH-quinone reductase subunit B (A4XSP4; by sequence model); nqrE, Na(+)-translocating NADH-quinone reductase subunit E (A4XSP7; by sequence model)
- Glaesserella parasuis serovar 5 (strain SH0165) (Haemophilus parasuis): nqrA, Na(+)-translocating NADH-quinone reductase subunit A (B8F5U5; by sequence model); nqrE, Na(+)-translocating NADH-quinone reductase subunit E (B8F5U9; by sequence model)
- Haemophilus ducreyi (strain 35000HP / ATCC 700724): nqrF, Na(+)-translocating NADH-quinone reductase subunit F (Q7VNU4; by sequence model); nqrE, Na(+)-translocating NADH-quinone reductase subunit E (Q7VNU5; by sequence model); nqrD, Na(+)-translocating NADH-quinone reductase subunit D (Q7VNU6; by sequence model); nqrC, Na(+)-translocating NADH-quinone reductase subunit C (Q7VNU7; by sequence model); nqrB, Na(+)-translocating NADH-quinone reductase subunit B (Q7VNU8; by sequence model); nqrA, Na(+)-translocating NADH-quinone reductase subunit A (Q7VNU9; by sequence model)
- Haemophilus influenzae (strain 86-028NP): nqrF, Na(+)-translocating NADH-quinone reductase subunit F (Q4QP19; by sequence model); nqrE, Na(+)-translocating NADH-quinone reductase subunit E (Q4QP20; by sequence model); nqrD, Na(+)-translocating NADH-quinone reductase subunit D (Q4QP21; by sequence model); nqrB, Na(+)-translocating NADH-quinone reductase subunit B (Q4QP23; by sequence model); nqrA, Na(+)-translocating NADH-quinone reductase subunit A (Q4QP24; by sequence model)
- Haemophilus influenzae (strain ATCC 51907 / DSM 11121 / KW20 / Rd): nqrB, Na(+)-translocating NADH-quinone reductase subunit B (O05011; by sequence model); nqrF, Na(+)-translocating NADH-quinone reductase subunit F (O05012; by sequence model); nqrA, Na(+)-translocating NADH-quinone reductase subunit A (P43955; by sequence model); nqrC, Na(+)-translocating NADH-quinone reductase subunit C (P43957; by sequence model); nqrD, Na(+)-translocating NADH-quinone reductase subunit D (P43958; by sequence model); nqrE, Na(+)-translocating NADH-quinone reductase subunit E (P71342; by sequence model)
- Haemophilus influenzae (strain PittEE): nqrA, Na(+)-translocating NADH-quinone reductase subunit A (A5UAX1; by sequence model); nqrB, Na(+)-translocating NADH-quinone reductase subunit B (A5UAX2; by sequence model); nqrD, Na(+)-translocating NADH-quinone reductase subunit D (A5UAX4; by sequence model); nqrE, Na(+)-translocating NADH-quinone reductase subunit E (A5UAX5; by sequence model); nqrF, Na(+)-translocating NADH-quinone reductase subunit F (A5UAX6; by sequence model)
- Haemophilus influenzae (strain PittGG): nqrA, Na(+)-translocating NADH-quinone reductase subunit A (A5UFW8; by sequence model); nqrB, Na(+)-translocating NADH-quinone reductase subunit B (A5UFW9; by sequence model); nqrD, Na(+)-translocating NADH-quinone reductase subunit D (A5UFX1; by sequence model); nqrE, Na(+)-translocating NADH-quinone reductase subunit E (A5UFX2; by sequence model); nqrF, Na(+)-translocating NADH-quinone reductase subunit F (A5UFX3; by sequence model)
- Hahella chejuensis (strain KCTC 2396): nqrE, Na(+)-translocating NADH-quinone reductase subunit E (Q2SIP7; by sequence model); nqrA, Na(+)-translocating NADH-quinone reductase subunit A (Q2SIQ1; by sequence model)
- Histophilus somni (strain 129Pt) (Haemophilus somnus): nqrA, Na(+)-translocating NADH-quinone reductase subunit A (Q0I5X6; by sequence model); nqrE, Na(+)-translocating NADH-quinone reductase subunit E (Q0I5Y0; by sequence model); nqrF, Na(+)-translocating NADH-quinone reductase subunit F (Q0I5Y1; by sequence model)
- Histophilus somni (strain 2336) (Haemophilus somnus): nqrE, Na(+)-translocating NADH-quinone reductase subunit E (B0UWF8; by sequence model); nqrA, Na(+)-translocating NADH-quinone reductase subunit A (B0UWG2; by sequence model)
- Idiomarina loihiensis (strain ATCC BAA-735 / DSM 15497 / L2-TR): nqrE, Na(+)-translocating NADH-quinone reductase subunit E (Q5QYQ7; by sequence model); nqrF, Na(+)-translocating NADH-quinone reductase subunit F (Q5QYQ8; by sequence model)
- Klebsiella pneumoniae subsp. pneumoniae (strain ATCC 700721 / MGH 78578): nqrA, Na(+)-translocating NADH-quinone reductase subunit A (A6T521; by sequence model); nqrB, Na(+)-translocating NADH-quinone reductase subunit B (A6T522; by sequence model); nqrE, Na(+)-translocating NADH-quinone reductase subunit E (A6T525; by sequence model); nqrF, Na(+)-translocating NADH-quinone reductase subunit F (A6T526; by sequence model)
- Klebsiella variicola (strain 342) (Klebsiella pneumoniae): nqrB, Na(+)-translocating NADH-quinone reductase subunit B (B5Y1F0; by sequence model); nqrA, Na(+)-translocating NADH-quinone reductase subunit A (B5Y1F1; by sequence model)
- Mannheimia succiniciproducens (strain KCTC 0769BP / MBEL55E): nqrA, Na(+)-translocating NADH-quinone reductase subunit A (Q65VU4; by sequence model); nqrE, Na(+)-translocating NADH-quinone reductase subunit E (Q65VU8; by sequence model); nqrF, Na(+)-translocating NADH-quinone reductase subunit F (Q65VU9; by sequence model)
- Maridesulfovibrio salexigens (strain ATCC 14822 / DSM 2638 / NCIMB 8403 / VKM B-1763) (Desulfovibrio salexigens): nqrE, Na(+)-translocating NADH-quinone reductase subunit E (C6BWF6; by sequence model)
- Marinobacter nauticus (strain ATCC 700491 / DSM 11845 / VT8) (Marinobacter aquaeolei): nqrE, Na(+)-translocating NADH-quinone reductase subunit E (A1U1Y9; by sequence model)
- Marinomonas sp. (strain MWYL1): nqrA, Na(+)-translocating NADH-quinone reductase subunit A (A6VW08; by sequence model); nqrF, Na(+)-translocating NADH-quinone reductase subunit F (A6VW13; by sequence model)
- Methylococcus capsulatus (strain ATCC 33009 / NCIMB 11132 / Bath): nqrE, Na(+)-translocating NADH-quinone reductase subunit E (Q604Z9; by sequence model); nqrF, Na(+)-translocating NADH-quinone reductase subunit F (Q605A0; by sequence model)
- Moritella marina (Vibrio marinus): nqrF, Na(+)-translocating NADH-quinone reductase subunit F (Q9LCI9; by similarity)
- Neisseria gonorrhoeae (strain ATCC 700825 / FA 1090): nqrF, Na(+)-translocating NADH-quinone reductase subunit F (Q5F6X5; by sequence model); nqrE, Na(+)-translocating NADH-quinone reductase subunit E (Q5F6X6; by sequence model); nqrD, Na(+)-translocating NADH-quinone reductase subunit D (Q5F6X7; by sequence model); nqrA, Na(+)-translocating NADH-quinone reductase subunit A (Q5F6Y0; by sequence model)
- Neisseria gonorrhoeae (strain NCCP11945): nqrA, Na(+)-translocating NADH-quinone reductase subunit A (B4RNF8; by sequence model); nqrE, Na(+)-translocating NADH-quinone reductase subunit E (B4RNG2; by sequence model)
- Neisseria meningitidis serogroup A / serotype 4A (strain DSM 15465 / Z2491): nqrA, Na(+)-translocating NADH-quinone reductase subunit A (Q9JVP8; by sequence model); nqrB, Na(+)-translocating NADH-quinone reductase subunit B (Q9JVP9; by sequence model); nqrC, Na(+)-translocating NADH-quinone reductase subunit C (Q9JVQ0; by sequence model); nqrD, Na(+)-translocating NADH-quinone reductase subunit D (Q9JVQ1; by sequence model); nqrE, Na(+)-translocating NADH-quinone reductase subunit E (Q9JVQ2; by sequence model); nqrF, Na(+)-translocating NADH-quinone reductase subunit F (Q9JVQ3; by sequence model)
- Neisseria meningitidis serogroup B (strain ATCC BAA-335 / MC58): nqrA, Na(+)-translocating NADH-quinone reductase subunit A (Q9K0M3; by sequence model); nqrB, Na(+)-translocating NADH-quinone reductase subunit B (Q9K0M4; by sequence model); nqrC, Na(+)-translocating NADH-quinone reductase subunit C (Q9K0M5; by sequence model); nqrD, Na(+)-translocating NADH-quinone reductase subunit D (Q9K0M6; by sequence model); nqrE, Na(+)-translocating NADH-quinone reductase subunit E (Q9K0M7; by sequence model); nqrF, Na(+)-translocating NADH-quinone reductase subunit F (Q9K0M8; by sequence model)
- Neisseria meningitidis serogroup C (strain 053442): nqrF, Na(+)-translocating NADH-quinone reductase subunit F (A9M2A6; by sequence model); nqrE, Na(+)-translocating NADH-quinone reductase subunit E (A9M2A7; by sequence model); nqrD, Na(+)-translocating NADH-quinone reductase subunit D (A9M2A8; by sequence model)
- Neisseria meningitidis serogroup C / serotype 2a (strain ATCC 700532 / DSM 15464 / FAM18): nqrF, Na(+)-translocating NADH-quinone reductase subunit F (A1KSH3; by sequence model); nqrE, Na(+)-translocating NADH-quinone reductase subunit E (A1KSH4; by sequence model); nqrD, Na(+)-translocating NADH-quinone reductase subunit D (A1KSH5; by sequence model); nqrA, Na(+)-translocating NADH-quinone reductase subunit A (A1KSH8; by sequence model)
- Nitrosomonas europaea (strain ATCC 19718 / CIP 103999 / KCTC 2705 / NBRC 14298): nqrE, Na(+)-translocating NADH-quinone reductase subunit E (Q82SE7; by sequence model)
- Pasteurella multocida (strain Pm70): nqrF, Na(+)-translocating NADH-quinone reductase subunit F (Q9CLA6; by sequence model); nqrE, Na(+)-translocating NADH-quinone reductase subunit E (Q9CLA7; by sequence model); nqrD, Na(+)-translocating NADH-quinone reductase subunit D (Q9CLA8; by sequence model); nqrC, Na(+)-translocating NADH-quinone reductase subunit C (Q9CLA9; by sequence model); nqrB, Na(+)-translocating NADH-quinone reductase subunit B (Q9CLB0; by sequence model); nqrA, Na(+)-translocating NADH-quinone reductase subunit A (Q9CLB1; by sequence model)
- Photobacterium phosphoreum: nqrF, Na(+)-translocating NADH-quinone reductase subunit F (Q9LCJ1; by similarity)
- Photobacterium profundum (strain SS9): nqrE, Na(+)-translocating NADH-quinone reductase subunit E (Q6LTY5; by sequence model); nqrD, Na(+)-translocating NADH-quinone reductase subunit D (Q6LTY6; by sequence model)
- Photorhabdus laumondii subsp. laumondii (strain DSM 15139 / CIP 105565 / TT01) (Photorhabdus luminescens subsp. laumondii): nqrE, Na(+)-translocating NADH-quinone reductase subunit E (Q7N7F0; by sequence model); nqrD, Na(+)-translocating NADH-quinone reductase subunit D (Q7N7F1; by sequence model); nqrA, Na(+)-translocating NADH-quinone reductase subunit A (Q7N7F4; by sequence model)
- Proteus mirabilis (strain HI4320): nqrD, Na(+)-translocating NADH-quinone reductase subunit D (B4EUT7; by sequence model); nqrE, Na(+)-translocating NADH-quinone reductase subunit E (B4EUT8; by sequence model)
- Pseudoalteromonas atlantica (strain T6c / ATCC BAA-1087): nqrF, Na(+)-translocating NADH-quinone reductase subunit F (Q15YQ1; by sequence model); nqrE, Na(+)-translocating NADH-quinone reductase subunit E (Q15YQ2; by sequence model); nqrD, Na(+)-translocating NADH-quinone reductase subunit D (Q15YQ3; by sequence model); nqrB, Na(+)-translocating NADH-quinone reductase subunit B (Q15YQ5; by sequence model)
- Pseudoalteromonas haloplanktis (Alteromonas haloplanktis): nqrF, Na(+)-translocating NADH-quinone reductase subunit F (Q9LCJ4; by similarity)
- Pseudoalteromonas translucida (strain TAC 125): nqrD, Na(+)-translocating NADH-quinone reductase subunit D (Q3IHN8; by sequence model); nqrE, Na(+)-translocating NADH-quinone reductase subunit E (Q3IHN9; by sequence model); nqrA, Na(+)-translocating NADH-quinone reductase subunit A (Q3IHR0; by sequence model)
- Pseudomonas aeruginosa (strain ATCC 15692 / DSM 22644 / CIP 104116 / JCM 14847 / LMG 12228 / 1C / PRS 101 / PAO1): nqrA, Na(+)-translocating NADH-quinone reductase subunit A (Q9HZK6; by sequence model); nqrB, Na(+)-translocating NADH-quinone reductase subunit B (Q9HZK7; by sequence model); nqrC, Na(+)-translocating NADH-quinone reductase subunit C (Q9HZK8; by sequence model); nqrD, Na(+)-translocating NADH-quinone reductase subunit D (Q9HZK9; by sequence model); nqrE, Na(+)-translocating NADH-quinone reductase subunit E (Q9HZL0; by sequence model); nqrF, Na(+)-translocating NADH-quinone reductase subunit F (Q9HZL1; by sequence model)
- Pseudomonas aeruginosa (strain LESB58): nqrB, Na(+)-translocating NADH-quinone reductase subunit B (B7UZT8; by sequence model); nqrD, Na(+)-translocating NADH-quinone reductase subunit D (B7UZU0; by sequence model); nqrE, Na(+)-translocating NADH-quinone reductase subunit E (B7UZU1; by sequence model)
- Pseudomonas aeruginosa (strain UCBPP-PA14): nqrF, Na(+)-translocating NADH-quinone reductase subunit F (Q02PF8; by sequence model); nqrE, Na(+)-translocating NADH-quinone reductase subunit E (Q02PF9; by sequence model); nqrD, Na(+)-translocating NADH-quinone reductase subunit D (Q02PG0; by sequence model); nqrB, Na(+)-translocating NADH-quinone reductase subunit B (Q02PG2; by sequence model); nqrA, Na(+)-translocating NADH-quinone reductase subunit A (Q02PG3; by sequence model)
- Pseudomonas paraeruginosa (strain DSM 24068 / PA7) (Pseudomonas aeruginosa (strain PA7)): nqrB, Na(+)-translocating NADH-quinone reductase subunit B (A6V398; by sequence model); nqrD, Na(+)-translocating NADH-quinone reductase subunit D (A6V3A0; by sequence model); nqrE, Na(+)-translocating NADH-quinone reductase subunit E (A6V3A1; by sequence model); nqrF, Na(+)-translocating NADH-quinone reductase subunit F (A6V3A2; by sequence model)
- Psychrobacter arcticus (strain DSM 17307 / VKM B-2377 / 273-4): nqrF, Na(+)-translocating NADH-quinone reductase subunit F (Q4FPV2; by sequence model); nqrE, Na(+)-translocating NADH-quinone reductase subunit E (Q4FPV3; by sequence model)
- Psychrobacter cryohalolentis (strain ATCC BAA-1226 / DSM 17306 / VKM B-2378 / K5): nqrF, Na(+)-translocating NADH-quinone reductase subunit F (Q1Q7Z7; by sequence model); nqrE, Na(+)-translocating NADH-quinone reductase subunit E (Q1Q7Z8; by sequence model)
- Psychrobacter sp. (strain PRwf-1): nqrE, Na(+)-translocating NADH-quinone reductase subunit E (A5WBL5; by sequence model)
- Psychromonas ingrahamii (strain DSM 17664 / CCUG 51855 / 37): nqrA, Na(+)-translocating NADH-quinone reductase subunit A (A1SSY3; by sequence model); nqrD, Na(+)-translocating NADH-quinone reductase subunit D (A1SSY6; by sequence model); nqrE, Na(+)-translocating NADH-quinone reductase subunit E (A1SSY7; by sequence model)
- Rhodopirellula baltica (strain DSM 10527 / NCIMB 13988 / SH1): nqrE, Na(+)-translocating NADH-quinone reductase subunit E (Q7UWS1; by sequence model); nqrA, Na(+)-translocating NADH-quinone reductase subunit A (Q7UWS5; by sequence model)
- Saccharophagus degradans (strain 2-40 / ATCC 43961 / DSM 17024): nqrE, Na(+)-translocating NADH-quinone reductase subunit E (Q21JR8; by sequence model); nqrA, Na(+)-translocating NADH-quinone reductase subunit A (Q21JS2; by sequence model)
- Serratia proteamaculans (strain 568): nqrA, Na(+)-translocating NADH-quinone reductase subunit A (A8GAB9; by sequence model); nqrD, Na(+)-translocating NADH-quinone reductase subunit D (A8GAC2; by sequence model); nqrE, Na(+)-translocating NADH-quinone reductase subunit E (A8GAC3; by sequence model); nqrF, Na(+)-translocating NADH-quinone reductase subunit F (A8GAC4; by sequence model)
- Shewanella amazonensis (strain ATCC BAA-1098 / SB2B): nqrA, Na(+)-translocating NADH-quinone reductase subunit A (A1S8N5; by sequence model)
- Shewanella baltica (strain OS155 / ATCC BAA-1091): nqrD, Na(+)-translocating NADH-quinone reductase subunit D (A3D139; by sequence model)
- Shewanella baltica (strain OS185): nqrD, Na(+)-translocating NADH-quinone reductase subunit D (A6WRX3; by sequence model)
- Shewanella baltica (strain OS195): nqrD, Na(+)-translocating NADH-quinone reductase subunit D (A9L0U1; by sequence model)
- Shewanella baltica (strain OS223): nqrD, Na(+)-translocating NADH-quinone reductase subunit D (B8EC46; by sequence model)
- Shewanella denitrificans (strain OS217 / ATCC BAA-1090 / DSM 15013): nqrF, Na(+)-translocating NADH-quinone reductase subunit F (Q12QK1; by sequence model); nqrE, Na(+)-translocating NADH-quinone reductase subunit E (Q12QK2; by sequence model); nqrD, Na(+)-translocating NADH-quinone reductase subunit D (Q12QK3; by sequence model); nqrA, Na(+)-translocating NADH-quinone reductase subunit A (Q12QK6; by sequence model)
- Shewanella frigidimarina (strain NCIMB 400): nqrD, Na(+)-translocating NADH-quinone reductase subunit D (Q086L0; by sequence model); nqrA, Na(+)-translocating NADH-quinone reductase subunit A (Q086L3; by sequence model)
- Shewanella halifaxensis (strain HAW-EB4): nqrD, Na(+)-translocating NADH-quinone reductase subunit D (B0TR00; by sequence model)
- Shewanella hanedai (Alteromonas hanedai): nqrF, Na(+)-translocating NADH-quinone reductase subunit F (Q9LCI8; by similarity)
- Shewanella loihica (strain ATCC BAA-1088 / PV-4): nqrD, Na(+)-translocating NADH-quinone reductase subunit D (A3QGZ6; by sequence model)
- Shewanella oneidensis (strain ATCC 700550 / JCM 31522 / CIP 106686 / LMG 19005 / NCIMB 14063 / MR-1): nqrD, Na(+)-translocating NADH-quinone reductase subunit D (Q8EHV6; by sequence model)
- Shewanella pealeana (strain ATCC 700345 / ANG-SQ1): nqrD, Na(+)-translocating NADH-quinone reductase subunit D (A8H779; by sequence model)
- Shewanella piezotolerans (strain WP3 / JCM 13877): nqrD, Na(+)-translocating NADH-quinone reductase subunit D (B8CKC7; by sequence model)
- Shewanella putrefaciens (Pseudomonas putrefaciens): nqrF, Na(+)-translocating NADH-quinone reductase subunit F (Q9LCI7; by similarity)
- Shewanella putrefaciens (strain CN-32 / ATCC BAA-453): nqrD, Na(+)-translocating NADH-quinone reductase subunit D (A4Y3Y9; by sequence model)
- Shewanella sediminis (strain HAW-EB3): nqrD, Na(+)-translocating NADH-quinone reductase subunit D (A8FYV9; by sequence model)
- Shewanella sp. (strain ANA-3): nqrD, Na(+)-translocating NADH-quinone reductase subunit D (A0KTQ7; by sequence model)
- Shewanella sp. (strain MR-4): nqrD, Na(+)-translocating NADH-quinone reductase subunit D (Q0HLP8; by sequence model)
- Shewanella sp. (strain MR-7): nqrD, Na(+)-translocating NADH-quinone reductase subunit D (Q0HY29; by sequence model)
- Shewanella sp. (strain W3-18-1): nqrD, Na(+)-translocating NADH-quinone reductase subunit D (A1RN03; by sequence model)
- Shewanella woodyi (strain ATCC 51908 / MS32): nqrD, Na(+)-translocating NADH-quinone reductase subunit D (B1KD43; by sequence model)
- Stutzerimonas stutzeri (strain A1501) (Pseudomonas stutzeri): nqrE, Na(+)-translocating NADH-quinone reductase subunit E (A4VMV0; by sequence model); nqrB, Na(+)-translocating NADH-quinone reductase subunit B (A4VMV3; by sequence model)
- Teredinibacter turnerae (strain ATCC 39867 / T7901): nqrA, Na(+)-translocating NADH-quinone reductase subunit A (C5BII1; by sequence model); nqrE, Na(+)-translocating NADH-quinone reductase subunit E (C5BII5; by sequence model)
- Tolumonas auensis (strain DSM 9187 / NBRC 110442 / TA 4): nqrA, Na(+)-translocating NADH-quinone reductase subunit A (C4LD51; by sequence model); nqrD, Na(+)-translocating NADH-quinone reductase subunit D (C4LD54; by sequence model); nqrE, Na(+)-translocating NADH-quinone reductase subunit E (C4LD55; by sequence model)
- Vibrio anguillarum (Listonella anguillarum): nqrF, Na(+)-translocating NADH-quinone reductase subunit F (Q75R59; by sequence model); nqrE, Na(+)-translocating NADH-quinone reductase subunit E (Q75R60; by sequence model); nqrD, Na(+)-translocating NADH-quinone reductase subunit D (Q75R61; by sequence model); nqrC, Na(+)-translocating NADH-quinone reductase subunit C (Q75R62; by sequence model); nqrB, Na(+)-translocating NADH-quinone reductase subunit B (Q75R63; by sequence model); nqrA, Na(+)-translocating NADH-quinone reductase subunit A (Q75R64; by sequence model)
- Vibrio atlanticus (strain LGP32) (Vibrio splendidus (strain Mel32)): nqrA, Na(+)-translocating NADH-quinone reductase subunit A (B7VKD2; by sequence model); nqrD, Na(+)-translocating NADH-quinone reductase subunit D (B7VKD5; by sequence model); nqrE, Na(+)-translocating NADH-quinone reductase subunit E (B7VKD6; by sequence model)
- Vibrio campbellii (strain ATCC BAA-1116): nqrF, Na(+)-translocating NADH-quinone reductase subunit F (Q9RFV6; by sequence model); nqrE, Na(+)-translocating NADH-quinone reductase subunit E (Q9RFV7; by sequence model); nqrD, Na(+)-translocating NADH-quinone reductase subunit D (Q9RFV8; by sequence model); nqrC, Na(+)-translocating NADH-quinone reductase subunit C (Q9RFV9; by sequence model); nqrB, Na(+)-translocating NADH-quinone reductase subunit B (Q9RFW0; by sequence model); nqrA, Na(+)-translocating NADH-quinone reductase subunit A (Q9RFW1; by sequence model)
- Vibrio cholerae serotype O1 (strain ATCC 39315 / El Tor Inaba N16961): nqrC, Na(+)-translocating NADH-quinone reductase subunit C (P0C6E0; by sequence model); nqrA, Na(+)-translocating NADH-quinone reductase subunit A (Q9KPS1; by sequence model); nqrB, Na(+)-translocating NADH-quinone reductase subunit B (Q9KPS2; by sequence model); nqrD, Na(+)-translocating NADH-quinone reductase subunit D (Q9X4Q6; by sequence model); nqrE, Na(+)-translocating NADH-quinone reductase subunit E (Q9X4Q7; by sequence model); nqrF, Na(+)-translocating NADH-quinone reductase subunit F (Q9X4Q8; by sequence model)
- Vibrio cholerae serotype O1 (strain M66-2): nqrE, Na(+)-translocating NADH-quinone reductase subunit E (C3LQ63; by sequence model); nqrD, Na(+)-translocating NADH-quinone reductase subunit D (C3LQ64; by sequence model)
- Vibrio parahaemolyticus serotype O3:K6 (strain RIMD 2210633): nqrA, Na(+)-translocating NADH-quinone reductase subunit A (Q87MA6; by sequence model); nqrB, Na(+)-translocating NADH-quinone reductase subunit B (Q87MA7; by sequence model); nqrC, Na(+)-translocating NADH-quinone reductase subunit C (Q87MA8; by sequence model); nqrD, Na(+)-translocating NADH-quinone reductase subunit D (Q87MA9; by sequence model); nqrE, Na(+)-translocating NADH-quinone reductase subunit E (Q87MB0; by sequence model); nqrF, Na(+)-translocating NADH-quinone reductase subunit F (Q9LCJ0; by sequence model)
- Vibrio vulnificus (strain CMCP6): nqrF, Na(+)-translocating NADH-quinone reductase subunit F (Q8DBJ1; by sequence model); nqrE, Na(+)-translocating NADH-quinone reductase subunit E (Q8DBJ2; by sequence model); nqrD, Na(+)-translocating NADH-quinone reductase subunit D (Q8DBJ3; by sequence model); nqrC, Na(+)-translocating NADH-quinone reductase subunit C (Q8DBJ4; by sequence model); nqrB, Na(+)-translocating NADH-quinone reductase subunit B (Q8DBJ5; by sequence model); nqrA, Na(+)-translocating NADH-quinone reductase subunit A (Q8DBJ6; by sequence model)
- Vibrio vulnificus (strain YJ016): nqrA, Na(+)-translocating NADH-quinone reductase subunit A (Q7MIC7; by sequence model); nqrB, Na(+)-translocating NADH-quinone reductase subunit B (Q7MIC8; by sequence model); nqrC, Na(+)-translocating NADH-quinone reductase subunit C (Q7MIC9; by sequence model); nqrD, Na(+)-translocating NADH-quinone reductase subunit D (Q7MID0; by sequence model); nqrE, Na(+)-translocating NADH-quinone reductase subunit E (Q7MID1; by sequence model); nqrF, Na(+)-translocating NADH-quinone reductase subunit F (Q7MID2; by sequence model)
- Yersinia enterocolitica serotype O:8 / biotype 1B (strain NCTC 13174 / 8081): nqrF, Na(+)-translocating NADH-quinone reductase subunit F (A1JNZ2; by sequence model); nqrE, Na(+)-translocating NADH-quinone reductase subunit E (A1JNZ3; by sequence model); nqrD, Na(+)-translocating NADH-quinone reductase subunit D (A1JNZ5; by sequence model); nqrA, Na(+)-translocating NADH-quinone reductase subunit A (A1JNZ8; by sequence model)
- Yersinia pestis: nqrA, Na(+)-translocating NADH-quinone reductase subunit A (Q8ZBZ0; by sequence model); nqrB, Na(+)-translocating NADH-quinone reductase subunit B (Q8ZBZ1; by sequence model); nqrC, Na(+)-translocating NADH-quinone reductase subunit C (Q8ZBZ2; by sequence model); nqrD, Na(+)-translocating NADH-quinone reductase subunit D (Q8ZBZ3; by sequence model); nqrF, Na(+)-translocating NADH-quinone reductase subunit F (Q8ZBZ5; by sequence model); nqrE, Na(+)-translocating NADH-quinone reductase subunit E (Q9ZC45; by sequence model)
- Yersinia pestis (strain Pestoides F): nqrF, Na(+)-translocating NADH-quinone reductase subunit F (A4TPL2; by sequence model); nqrE, Na(+)-translocating NADH-quinone reductase subunit E (A4TPL3; by sequence model); nqrD, Na(+)-translocating NADH-quinone reductase subunit D (A4TPL4; by sequence model)
- Yersinia pestis bv. Antiqua (strain Angola): nqrD, Na(+)-translocating NADH-quinone reductase subunit D (A9R2Y3; by sequence model); nqrA, Na(+)-translocating NADH-quinone reductase subunit A (A9R2Y6; by sequence model)
- Yersinia pestis bv. Antiqua (strain Antiqua): nqrD, Na(+)-translocating NADH-quinone reductase subunit D (Q1C4D3; by sequence model); nqrF, Na(+)-translocating NADH-quinone reductase subunit F (Q1C4D5; by sequence model)
- Yersinia pestis bv. Antiqua (strain Nepal516): nqrF, Na(+)-translocating NADH-quinone reductase subunit F (Q1CLD8; by sequence model); nqrE, Na(+)-translocating NADH-quinone reductase subunit E (Q1CLD9; by sequence model); nqrD, Na(+)-translocating NADH-quinone reductase subunit D (Q1CLE0; by sequence model)
- Yersinia pseudotuberculosis serotype I (strain IP32953): nqrF, Na(+)-translocating NADH-quinone reductase subunit F (Q66E01; by sequence model); nqrD, Na(+)-translocating NADH-quinone reductase subunit D (Q66E03; by sequence model); nqrA, Na(+)-translocating NADH-quinone reductase subunit A (Q66E06; by sequence model)
- Yersinia pseudotuberculosis serotype IB (strain PB1/+): nqrD, Na(+)-translocating NADH-quinone reductase subunit D (B2K647; by sequence model)
- Yersinia pseudotuberculosis serotype O:1b (strain IP 31758): nqrF, Na(+)-translocating NADH-quinone reductase subunit F (A7FLJ3; by sequence model); nqrD, Na(+)-translocating NADH-quinone reductase subunit D (A7FLJ5; by sequence model); nqrA, Na(+)-translocating NADH-quinone reductase subunit A (A7FLJ8; by sequence model)
- Yersinia pseudotuberculosis serotype O:3 (strain YPIII): nqrD, Na(+)-translocating NADH-quinone reductase subunit D (B1JII7; by sequence model)

Literature: PMID:7805867, PMID:15379571, PMID:11401580, PMID:9490015, PMID:11888296
